tris(2,3-dibromopropyl)isocyanurate
Rattus norvegicus, Comparative Toxicogenomics Database, MeSH C541743

Tris(2,3-dibromopropyl)isocyanurate results in increased expression of protein:
- Bax, Cort, Il1b, Il6, Pomc, Tnf (PMID 26458255)

Tris(2,3-dibromopropyl)isocyanurate results in decreased expression of protein:
- Bcl2, Bdnf, Syp (PMID 26458255)

Tris(2,3-dibromopropyl)isocyanurate results in increased cleavage of protein:
- Casp3 (PMID 26458255)

Effects on cell and tissue processes:
- tris(2,3-dibromopropyl)isocyanurate results in increased apoptotic process, in CA1 Region, Hippocampal (PMID 26458255)
- tris(2,3-dibromopropyl)isocyanurate results in increased apoptotic process, in CA3 Region, Hippocampal (PMID 26458255)
- tris(2,3-dibromopropyl)isocyanurate results in increased apoptotic process, in Dentate Gyrus (PMID 26458255)
- tris(2,3-dibromopropyl)isocyanurate results in decreased glutathione biosynthetic process, in Hippocampus (PMID 26458255)
- [tris(2,3-dibromopropyl)isocyanurate results in decreased glutathione biosynthetic process] which results in decreased abundance of Glutathione, in Hippocampus (PMID 26458255)
- tris(2,3-dibromopropyl)isocyanurate results in increased lipid catabolic process, in Hippocampus (PMID 26458255)
- [tris(2,3-dibromopropyl)isocyanurate results in increased lipid catabolic process] which results in increased abundance of Malondialdehyde, in Hippocampus (PMID 26458255)
- tris(2,3-dibromopropyl)isocyanurate results in decreased memory (PMID 26458255)
- tris(2,3-dibromopropyl)isocyanurate results in decreased superoxide dismutase activity, in Hippocampus (PMID 26458255)
